L-methionine biosynthesis via de novo pathway in Neisseria meningitidis serogroup B (strain ATCC BAA-335 / MC58)

Class: Amino-acid biosynthesis

Member: 5,10-methylenetetrahydrofolate reductase, gene metF (NMB0943), UniProt Q9JZQ3, EC 1.5.1.54
  (6R)-5,10-methylene-5,6,7,8-tetrahydrofolate + NADH + H(+) => (6S)-5-methyl-5,6,7,8-tetrahydrofolate + NAD(+) [RHEA:19821]
  Cofactors: FAD
  Evidence for the pathway: by similarity

Sub-pathway: L-homoserine from L-aspartate
Step 2 of 3: Aspartate-semialdehyde dehydrogenase, gene asd (NMB2079), UniProt P30903, EC 1.2.1.11
  L-aspartate 4-semialdehyde + phosphate + NADP(+) = 4-phospho-L-aspartate + NADPH + H(+) [RHEA:24284]
  Evidence for the pathway: by sequence model

Sub-pathway: L-methionine from L-homocysteine (MetE route)
Step 1 of 1: 5-methyltetrahydropteroyltriglutamate--homocysteine methyltransferase, gene metE (NMB0944), UniProt Q9JZQ2, EC 2.1.1.14
  5-methyltetrahydropteroyltri-L-glutamate + L-homocysteine = tetrahydropteroyltri-L-glutamate + L-methionine [RHEA:21196]
  Cofactors: Zn(2+)
  Function: Catalyzes the transfer of a methyl group from 5-methyltetrahydrofolate to homocysteine resulting in methionine formation.
  Evidence for the pathway: by sequence model

Sub-pathway: O-succinyl-L-homoserine from L-homoserine
Step 1 of 1: Homoserine O-succinyltransferase, gene metXS (NMB0940), UniProt Q9JZQ5, EC 2.3.1.46
  L-homoserine + succinyl-CoA = O-succinyl-L-homoserine + CoA [RHEA:22008]
  Location: Cytoplasm
  Evidence for the pathway: by sequence model
